(5S)-5-hydroxy-6,6-dimethyl-3-oxoheptanoyl-[ACPII domain within AprB PKS] (cpd48523) in ModelSEED biochemistry

formula C20H35N2O10PRS, charge -2; SMILES *[NH2+][C@@H](COP(=O)([O-])OCC(C)(C)[C@@H](O)C(=O)NCCC(=O)NCCSC(=O)CC(=O)C[C@H](O)C(C)(C)C)C(*)=O

MetaCyc 5-Hydroxy-6-6-DiMethyl-3-Oxo-Heptanoyl-AprB

Formed in:
- H+ + Malonyl-CoA + (3S)-3-hydroxy-4,4-dimethylbutanoyl-[ACPI domain within AprB PKS] + a holo ACPII domain within [AprB PKS] <=> CoA + CO2 + (5S)-5-hydroxy-6,6-dimethyl-3-oxoheptanoyl-[ACPII domain within AprB PKS] + a holo ACPI domain within [AprB PKS] (rxn58032)
Consumed in:
- (5S)-5-hydroxy-6,6-dimethyl-3-oxoheptanoyl-[ACPII domain within AprB PKS] + a holo [AprC acyl-carrier protein] <=> (5S)-5-hydroxy-6,6-dimethyl-3-oxoheptanoyl-[AprC acyl-carrier protein] + a holo ACPII domain within [AprB PKS] (rxn57411)